transaldolase
EC 2.2.1.2
Class: Transferases > Transferring aldehyde or ketonic groups > Transketolases and transaldolases
Systematic name: sedoheptulose-7-phosphate:D-glyceraldehyde-3-phosphate glyceronetransferase
Also called: dihydroxyacetonetransferase; dihydroxyacetone synthase (incorrect); formaldehyde transketolase (incorrect)

## Reaction
- sedoheptulose 7-phosphate + D-glyceraldehyde 3-phosphate = D-erythrose 4-phosphate + D-fructose 6-phosphate

## Reactions in KEGG
- Sedoheptulose 7-phosphate + D-Glyceraldehyde 3-phosphate <=> D-Erythrose 4-phosphate + beta-D-Fructose 6-phosphate (R01827)
- Sedoheptulose 7-phosphate + D-Glyceraldehyde 3-phosphate <=> D-Erythrose 4-phosphate + D-Fructose 6-phosphate (R08575)

## Substrates
- sedoheptulose 7-phosphate; D-glyceraldehyde 3-phosphate

## Products
- D-erythrose 4-phosphate; D-fructose 6-phosphate

## Pathways
- Pentose phosphate pathway (map00030)
- Carbon fixation in photosynthetic organisms (map00710)
- Metabolic pathways (map01100)
- Biosynthesis of secondary metabolites (map01110)
- Microbial metabolism in diverse environments (map01120)

## Orthologs
- transaldolase / glucose-6-phosphate isomerase (tal-pgi, K13810)
- transaldolase (TALDO1, talB, K00616): human TALDO1; budding yeast NQM1, TAL1; Arabidopsis AT1G12230, TRA2; E. coli talB, talA

## History
- EC 2.2.1.2 created 1961

## References
- HORECKER BL and SMYRNIOTIS PZ. Purification and properties of yeast transaldolase. J Biol Chem 212:811-25 (1955) PMID:14353883
- Racker E. Transaldolase. In: Boyer PD, Lardy H, Myrback K (eds). The Enzymes. 2nd ed. Vol. 5. New York: Academic Press; 1961. p. 407-412.
- Tsolas O and Horecker BL. Transaldolase. In: Boyer PD (ed). The Enzymes. 3rd ed. Vol. 7. New York: Academic Press; 1972. p. 259-280.
